PHS1 (Very-long-chain (3R)-3-hydroxyacyl-CoA dehydratase PHS1, P40857), Saccharomyces cerevisiae S288c

Lipid metabolism enzyme curated in SwissLipids (SLP:000000492). Curated reactions: 5.

1. (3R)-hydroxyeicosanoyl-CoA => (2E)-eicosenoyl-CoA + H2O (RHEA:39176)
2. (3R)-hydroxydocosanoyl-CoA => H2O + (2E)-docosenoyl-CoA (RHEA:39188)
3. (3R)-hydroxyoctadecanoyl-CoA => H2O + (2E)-octadecenoyl-CoA (RHEA:39156)
4. (3R)-hydroxytetracosanoyl-CoA => H2O + (2E)-tetracosenoyl-CoA (RHEA:39200)
5. (3R)-hydroxyhexacosanoyl-CoA => H2O + (2E)-hexacosenoyl-CoA (RHEA:39212)